Murein Biosynthesis in an organism that the file does not name
Subsystem of OptFlux repository model iBP722, a genome-scale metabolic model of an organism that the file does not name. It holds 11 reactions and 13 genes.
The model file names no subsystems; reactions are grouped by the subsystem or pathway that their identifiers have in BiGG, VMH, KEGG or MetaCyc, so a group may be only a fragment of its pathway.

1. Murein polymerizing transglycosylase (MPTG)
   2 Undecaprenyl-diphospho-N-acetylmuramoyl-(N-acetylglucosamine)-L-alanyl-D-glutamyl-meso-2,6-diaminopimeloyl-D-alanyl-D-alanine => Two linked disacharide pentapeptide murein units (uncrosslinked, middle of chain) + 2 H+ + 2 di-trans,poly-cis-Undecaprenyl diphosphate  (cytosol)
   Genes: ((((((Asuc_1028 or Asuc_1938) or Asuc_0700) or Asuc_0769) or Asuc_0808) or Asuc_1172) or Asuc_1456) or Asuc_0693

2. Murein D,D-carboxypeptidase (murein5p5p) (MDDCP3pp), EC 3.4.16.4
   Two linked disacharide pentapeptide murein units (uncrosslinked, middle of chain) + Water => Two linked disacharide pentapeptide and tetrapeptide murein units (uncrosslinked, middle of chain) + D-Alanine  (cytosol)
   Genes: ((((((Asuc_0700 or Asuc_0769) or Asuc_0808) or Asuc_1172) or Asuc_1456) or Asuc_0693) or Asuc_1323) or Asuc_1818

3. Murein D,D-carboxypeptidase (murein5p4p) (MDDCP4pp), EC 3.4.16.4
   Two linked disacharide pentapeptide and tetrapeptide murein units (uncrosslinked, middle of chain) + Water => D-Alanine + Two linked disacharide tetrapeptide murein units (uncrosslinked, middle of chain)  (cytosol)
   Genes: ((((((Asuc_0700 or Asuc_0769) or Asuc_0808) or Asuc_1172) or Asuc_1456) or Asuc_0693) or Asuc_1323) or Asuc_1818

4. Murein L,D-carboxypeptidase (murein4p4p) (MLDCP1Bpp), EC 3.4.17.13
   Water + Two linked disacharide tetrapeptide murein units (uncrosslinked, middle of chain) => D-Alanine + Two linked disacharide tetrapeptide and tripeptide murein units (uncrosslinked, middle of chain)  (cytosol)
   Genes: (Asuc_0495 or Asuc_0967) or Asuc_1417

5. Murein L,D-carboxypeptidase (murein4p3p) (MLDCP2Bpp), EC 3.4.17.13
   Two linked disacharide tetrapeptide and tripeptide murein units (uncrosslinked, middle of chain) + Water => D-Alanine + Two linked disacharide tripeptide murein units (uncrosslinked, middle of chain)  (cytosol)
   Genes: (Asuc_0495 or Asuc_0967) or Asuc_1417

6. Murein crosslinking transpeptidase 1A:(A2pm->D-ala) (MCTP1App)
   Two linked disacharide pentapeptide murein units (uncrosslinked, middle of chain) => D-Alanine + Two disacharide linked murein units, pentapeptide crosslinked tetrapeptide (A2pm->D-ala) (middle of chain)  (cytosol)
   Genes: ((((Asuc_0700 or Asuc_0769) or Asuc_0808) or Asuc_1172) or Asuc_1456) or Asuc_0693

7. Murein D,D-carboxypeptidase (murein5px4p) (MDDCP1pp), EC 3.4.16.4
   Two disacharide linked murein units, pentapeptide crosslinked tetrapeptide (A2pm->D-ala) (middle of chain) + Water => D-Alanine + Two disacharide linked murein units, tetrapeptide corsslinked tetrapeptide (A2pm->D-ala) (middle of chain)  (cytosol)
   Genes: ((((((Asuc_0700 or Asuc_0769) or Asuc_0808) or Asuc_1172) or Asuc_1456) or Asuc_0693) or Asuc_1323) or Asuc_1818

8. Murein L,D-carboxypeptidase (murein5px4p) (MLDCP1App), EC 3.4.17.13
   Two disacharide linked murein units, pentapeptide crosslinked tetrapeptide (A2pm->D-ala) (middle of chain) + Water => Two disacharide linked murein units, tripeptide crosslinked tetrapeptide (A2pm->D-ala) (middle of chain) + D-Alanyl-D-alanine  (cytosol)
   Genes: (Asuc_0495 or Asuc_0967) or Asuc_1417

9. Murein polymerizing transglycosylase 2 (three linked units) (MPTG2)
   Two linked disacharide pentapeptide murein units (uncrosslinked, middle of chain) + Undecaprenyl-diphospho-N-acetylmuramoyl-(N-acetylglucosamine)-L-alanyl-D-glutamyl-meso-2,6-diaminopimeloyl-D-alanyl-D-alanine => H+ + di-trans,poly-cis-Undecaprenyl diphosphate + Three linked disacharide pentapeptide murein units (uncrosslinked, middle of chain)  (cytosol)
   Genes: ((((((Asuc_1028 or Asuc_1938) or Asuc_0700) or Asuc_0769) or Asuc_0808) or Asuc_1172) or Asuc_1456) or Asuc_0693

10. Murein crosslinking transpeptidase 1A:(A2pm->D-ala) (MCTP2App)
   Three linked disacharide pentapeptide murein units (uncrosslinked, middle of chain) => 2 D-Alanine + Three disacharide linked murein units (pentapeptide crosslinked tetrapeptide (A2pm->D-ala) tetrapeptide corsslinked tetrapeptide (A2pm->D-ala)) (middle of chain)  (cytosol)
   Genes: ((((((((Asuc_0700 or Asuc_0769) or Asuc_0808) or Asuc_1172) or Asuc_1456) or Asuc_0693) or Asuc_1028) or Asuc_1938) or Asuc_1323) or Asuc_1818

11. Murein D,D-carboxypeptidase (murein5px4px4p) (MDDCP2pp), EC 3.4.16.4
   Water + Three disacharide linked murein units (pentapeptide crosslinked tetrapeptide (A2pm->D-ala) tetrapeptide corsslinked tetrapeptide (A2pm->D-ala)) (middle of chain) => D-Alanine + Three disacharide linked murein units (tetrapeptide crosslinked tetrapeptide (A2pm->D-ala) & tetrapeptide corsslinked tetrapeptide (A2pm->D-ala)) (middle of chain)  (cytosol)
   Genes: ((((((Asuc_0700 or Asuc_0769) or Asuc_0808) or Asuc_1172) or Asuc_1456) or Asuc_0693) or Asuc_1323) or Asuc_1818